A biochemical reaction

## Equation
Protein N6,N6-dimethyl-L-lysine + Acceptor + H2O <=> Protein N6-methyl-L-lysine + Formaldehyde + Reduced acceptor

## Compounds
* H2O (C00001, H2O)
* Acceptor (C00028)
* Reduced acceptor (C00030)
* Formaldehyde (C00067, CH2O)
* Protein N6-methyl-L-lysine (C05544, C8H15N3O2R2)
* Protein N6,N6-dimethyl-L-lysine (C05545, C9H17N3O2R2)

## Substrate-product pairs
* Protein N6-methyl-L-lysine / Protein N6,N6-dimethyl-L-lysine (RC00181)

The reaction described above: protein-N6,N6-dimethyl-L-lysine:acceptor oxidoreductase (demethylating)
KEGG reaction R12463

## Enzymes
* [histone H3]-N6,N6-dimethyl-L-lysine4 FAD-dependent demethylase (EC 1.14.99.66)

## Comment
* the first step of two-step reaction (see R12462, R12463+R12464)

## Cross-references
* RHEA: 33454
